# protoxin II
Type: peptide

Targets:
1. Nav1.2 [SCN2A] (gating inhibitor, voltage-dependent inhibition, selective; pKi 7.4; human; PMID 18728100)
2. Nav1.5 [SCN5A] (gating inhibitor, voltage-dependent inhibition, selective; pKi 6.5; human; PMID 12475222)